Candidate Homo sapiens genes, from OCR of the figure and alias matching: RHEB, PTP4A3, RHO, CDC42

Caption: HMG-CoA reductase pathway. The relationship between statins, mevalonate, geranylgeranylpyrophosphate, and farnesylpyrophosphate is illustrated. Statins, including atorvastatin inhibit HMG-CoA reductase, mevalonate synthesis, and downstream products including isoprenoids and Ras/Rho anchoring
Paper: Atorvastatin Induces Apoptosis In Vitro and Slows Growth of Tumor Xenografts but Not Polyp Formation in Min Mice. Emina H. Huang, et al. Dig Dis Sci. 2010 Nov;55(11):3086-3094. PMC6557399, F1
Pathway figure: HMG-CoA reductase pathway
